MARylating PARPs in protein trafficking and cellular stress responses
Mono-ADP-ribosylating PARP enzymes in cellular signaling and disease. Simone Di Paola, et al. J Cell Sci. 2025 Jul 15;138(14). PMC12377720, F3

MARylating PARPs in protein trafficking and cellular stress responses. MARylating PARPs adapt their functions to restore cellular homeostasis under stress conditions. (A) Under normal conditions, PARP12 is primarily localized at the Golgi, where it regulates intracellular membrane trafficking by modifying Golgin-97, which plays a key role in transporting basolateral cargoes like E-cad that are essential for cell polarity and adherens junction formation. Additionally, PARP12 modifies Rab14, a GTPase involved in vesicular trafficking, facilitating endocytic recycling. P, phosphorylation; PKD, protein kinase D. (B) PARP12 relocates to stress granules under oxidative stress, leading to Golgi fragmentation and a reversible halt in anterograde membrane trafficking. This is driven by nuclear PAR formation, which translocates to the cytosol and acts as a scaffold for stress granule assembly. (C) Under normal conditions, PARP16 is anchored to the ER where it MARylates importin-β1 (KPNB1), a protein involved in nucleocytoplasmic trafficking. (D) Upon ER stress, PARP16 MARylates PERK and IRE1α, two kinases that are central to the UPR, enhancing their activity and downstream signaling. In D. melanogaster, Parp16 modifies Sec16 under nutritional stress, impairing the secretory pathway by inducing formation of Sec bodies

Candidate Homo sapiens genes, from OCR of the figure and alias matching: PARP12, RAB14, PARP1, KPNB1, PARP16
